AUTOPHAGY: HIGHLIGHTING A NOVEL PLAYER IN THE AUTOIMMUNITY SCENARIO
AUTOPHAGY: HIGHLIGHTING A NOVEL PLAYER IN THE AUTOIMMUNITY SCENARIO. Ana Lleo, et al. J Autoimmun. ;29(2-3):61-68. PMC2063509, F1

The mTOR pathway responds to growth factors via the class I PI3K pathway. Inductive signals inhibit the mTOR kinase, which stimulates a partial dephosphorylation of Atg13. This allows the assembly of Atg13 with Atg 1 and Atg 17 (Atg-1 kinase complex) and the activity of the complex activates the autophagy cascade. Atg12 and LC3 are ubiquitin-like proteins; during autophagosome formation Atg12 is conjugated to Atg5 and LC3 binds phosphatidylethanolamine (PE), Atg7 and Atg3 to form LC3-II. Atg16 binds a pair of Atg12-Atg5 conjugates and this complex participates in autophagosomal membrane formation. The (Atg12-Atg5)2-Atg16 complex is required for the conjugation of LC3-II in the autophagosomal membrane. After completion of autophagosome formation LC3-II is reverted in LC3-I, which is released from the membrane. Proposed cytokine regulation checkpoints within this pathway are illustrated.

Automatic matches of the figure's words to Homo sapiens gene names (unchecked): IGF1, TNF, ATG7, ATG3, IL4, MTOR, ATG13
